One subsystem of iCN718, a genome-scale metabolic model of Acinetobacter baumannii AYE: 1 reaction.

reaction | equation | compartment | EC | gene rule | PMID
Guanosine transport in via proton symport | Guanosine [extracellular space] + H+ [extracellular space] → Guanosine [cytosol] + H+ [cytosol] | several | - | - | -

Subsystem: GSN transport